Left side:
- acetophenone: CHEBI:27632; formula C8H8O, charge 0; SMILES CC(=O)c1ccccc1
- hydrogen cyanide: CHEBI:18407; formula CHN, charge 0; SMILES C#N
Right side:
- (2S)-2-hydroxy-2-phenylpropanenitrile: CHEBI:197351; formula C9H9NO, charge 0; SMILES C[C@@](O)(C#N)c1ccccc1
Reaction SMILES (left to right): CC(=O)C1=CC=CC=C1.C#N>>C[C@@](O)(C#N)C1=CC=CC=C1
Status: approved, chemically balanced.

Enzymes curated in Swiss-Prot (1 proteins, 1 organisms):
- Manihot esculenta (Cassava) (Jatropha manihot): HNL, (S)-hydroxynitrile lyase (P52705; experimental)

These participants make up RHEA:77495: acetophenone + hydrogen cyanide = (2S)-2-hydroxy-2-phenylpropanenitrile
Comment: Published in: Förster S., Roos J., Effenberger F., Wajant H. and Sprauer A. The first recombinant hydroxynitrile lyase and its application in the synthesis of (S)-cyanohydrins. Angew. Chem. Int. Ed. Engl. 35:437-439 (1996) DOI=10.1002/anie.199604371
